vascular homeostasis enabled by foxf2a and foxf2b (D.rerio)
Organism: Danio rerio
Type: Gene Ontology causal activity model

Activities:
1. activity of foxf2a [mutant phenotype: PMID 35994645]
   is causally upstream of or within tissue homeostasis [mutant phenotype: PMID 35994645]
2. activity of foxf2b [mutant phenotype: PMID 35994645]
   is causally upstream of or within tissue homeostasis [mutant phenotype: PMID 35994645]

Gene products: foxf2a, foxf2b